# LIMK1 (LIM domain kinase 1)

Organism: Homo sapiens
Source: PhosphoSitePlus kinase-substrate dataset
Notation: residue and position, then seven residues on each side, with modifiable residues in lower case

Substrates (2):
- DSTN (destrin, actin depolymerizing factor): S3 _____MAsGVQVADE (in vitro)
- CFL1 (cofilin 1): S3 _____MAsGVAVsDG (in vivo, rat kinase); S3 _____MAsGVAVsDG (in vivo and in vitro)
